Pathway figure: Lack of BTK does not impair monocytes and polymorphonuclear cells functions in X-linked agammaglobulinemia under treatment with intravenous immunoglobulin replacement
Paper: The lack of BTK does not impair monocytes and polymorphonuclear cells functions in X-linked agammaglobulinemia under treatment with intravenous immunoglobulin replacement. Filomena Monica Cavaliere, et al. PLoS One. 2017;12(4):e0175961. PMC5397035, F12
Candidate Homo sapiens genes, from OCR of the figure and alias matching: SYK, BTK, PAK1

Caption: As a result of FcγR clustering, two separate pathways lead to phagocytosis, through a calcium independent way, or to the oxidative burst in a calcium dependent manner. Syk induce the activation of Vav and the downstream signaling that lead to the phagocytosis process. The main pathway for the activation of the oxidative burst consist in the activation of Btk by Syk and the consequent phosphorylation of PLCγ2. PLCγ2 activated produce DAG and IP3 from PIP3. DAG directly activate PKC while IP3 bind IP3R on endoplasmic reticulum inducing Ca2+ mobilization that lead to PKC activation and finally to the oxidative burst. The lack of BTK in XLA patients is effectively bypassed by the direct stimulation of PLCγ2 by Syk. The inhibition of Ca2+ mobilization by BAPTA-AM strongly reduce the oxidative burst. PMA is able to bind PKC to the same binding site of DAG and bypass both the production of DAG and the calcium flux from endoplasmic reticulum.
